Organism: Homo sapiens

Regulation collected from pathway and interaction resources:
FOXP3 (Forkhead box protein P3) regulates transcription of [this gene product] [HTRIdb; PMID 20554955]
Binding partners, no direction known: CCHCR1 [HINT, HuRI; PMID 33961781]; DCTN2 [HINT, HuRI, IntAct; PMID 33961781, 32296183]; DISC1 [HINT, IntAct; PMID 33961781, 32296183]; FBXO44 [HuRI, IntAct; PMID 25416956]; FCHSD2 [HuRI, IntAct; PMID 32296183]; INSYN1 [HINT, HuRI, IntAct; PMID 33961781, 32296183]; KXD1 [HINT, HuRI, IntAct; PMID 33961781, 32296183]; LAMTOR2 [HINT, HuRI, IntAct; PMID 33961781, 32296183]; NDEL1 [HINT, HuRI, IntAct; PMID 33961781, 32296183]; PKNOX1 [HuRI, IntAct; PMID 32296183]

Intercellular roles and location: intracellular

Target: BORCS6
Identifier: Q96GS4
Protein name: BLOC-1-related complex subunit 6